SGM1 (SGD:S000003895)
Organism: Saccharomyces cerevisiae S288C
Type: Gene Ontology causal activity model

Annotated activities:
- SGM1 has no recorded biological process [no data found: GO_REF:0000015]
- SGM1 has no recorded molecular function [no data found: GO_REF:0000015]
Other statements:
- SGM1 (located in Golgi apparatus) [high throughput direct assay: PMID 14562095]